One subsystem of OptFlux repository model iMA871, a genome-scale metabolic model of an organism that the file does not name: 1 reaction.

1. Artificial reaction
   0.00018 NADH_C21H29N7O14P2 + 0.3 Erythritol_C4H10O4 + 0.00065 (S)-Malate_C4H6O5 + 0.01 D-Arabitol + 0.0017 NAD(+)_C21H27N7O14P2 + 0.46 Glycerol_C3H8O3 + 0.04 alpha,alpha-Trehalose_C12H22O11 + 0.00039 Isocitrate_C6H8O7 + 0.18 D-Mannitol_C6H14O6 + 0.00014 NADP(+)_C21H28N7O17P3 + 0.00091 Succinate_C4H6O4 + 8e-05 NADPH_C21H30N7O17P3 + 7e-05 Fumarate_C4H4O4 + 0.013 Citrate_C6H8O7 -> Artificial metabolite. A group of small molecules found in the biomass  (cytoplasm)

Subsystem: Biomass reactions - Small molecules pool